EC 4.1.1.107: 3,4-dihydroxyphenylacetaldehyde synthase (BRENDA)

Protein in Drosophila melanogaster: amd (Q9VIZ9) [Liang 2017]; studied in [Vavricka 2011]
Natural substrates and products in Drosophila melanogaster: L-Dopa + O2 + H2O -> 3,4-dihydroxyphenylacetaldehyde + CO2 + NH3 + H2O2 [Liang 2017, Vavricka 2011]
Substrates and products in Drosophila melanogaster: alpha-methyl-L-Dopa + O2 + H2O -> 3,4-dihydroxyphenylacetone + CO2 + NH3 + H2O2 (10-12% activity compared to L-Dopa) [Vavricka 2011]
Cofactors in Drosophila melanogaster: pyridoxal 5'-phosphate [Liang 2017, Vavricka 2011]
KM in Drosophila melanogaster: 0.88 mM for L-Dopa (wild type enzyme, pH and temperature not specified in the publication) [Liang 2017]; 1.23 mM for L-Dopa (mutant enzyme N192H, pH and temperature not specified in the publication) [Liang 2017]
Function in Drosophila melanogaster: physiological function (the enzyme plays a role in the formation of colorless, flexible cuticle) [Vavricka 2011]
Variants in Drosophila melanogaster: C194S (the mutant shows about wild type activity) [Liang 2017]; N192H (the mutant shows increased L-dopa decarboxylase activity compared to the wild type enzyme) [Liang 2017]; Y80F (the mutant shows about wild type activity) [Liang 2017]
Cloning in Drosophila melanogaster: expressed in Escherichia coli ER2566 cells [Liang 2017]
Purification in Drosophila melanogaster: anion exchange column chromatography and gel filtration [Liang 2017]
Names used in Drosophila melanogaster: DHPA synthase [Liang 2017]; DHPAA synthase [Vavricka 2011]; EAT37246 [Vavricka 2011]

Protein in Anopheles gambiae / Culex quinquefasciatus: studied in [Vavricka 2011]
Natural substrates and products in Anopheles gambiae / Culex quinquefasciatus: L-Dopa + O2 + H2O -> 3,4-dihydroxyphenylacetaldehyde + CO2 + NH3 + H2O2 [Vavricka 2011]
Substrates and products in Anopheles gambiae / Culex quinquefasciatus: alpha-methyl-L-Dopa + O2 + H2O -> 3,4-dihydroxyphenylacetone + CO2 + NH3 + H2O2 (10-12% activity compared to L-Dopa) [Vavricka 2011]
Cofactors in Anopheles gambiae / Culex quinquefasciatus: pyridoxal 5'-phosphate [Vavricka 2011]
Function in Anopheles gambiae / Culex quinquefasciatus: physiological function (the enzyme plays a role in the formation of colorless, flexible cuticle) [Vavricka 2011]
Names used in Anopheles gambiae / Culex quinquefasciatus: DHPAA synthase [Vavricka 2011]; EAT37246 [Vavricka 2011]

References:
[Liang 2017] Liang, J.; Han, Q.; Ding, H.; Li, J. Biochemical identification of residues that discriminate between 3,4-dihydroxyphenylalanine decarboxylase and 3,4-dihydroxyphenylacetaldehyde synthase-mediated reactions (2017), Insect Biochem. Mol. Biol., 91, 34-43 .
[Vavricka 2011] Vavricka, C.; Han, Q.; Huang, Y.; Erickson, S.M.; Harich, K.; Christensen, B.M.; Li, J. From L-Dopa to dihydroxyphenylacetaldehyde a toxic biochemical pathway plays a vital physiological function in insects (2011), PLoS ONE, 6, e16124 .